# LIM domain kinase 1
KEGG ortholog K05743
Symbol: LIMK1
EC: 2.7.11.1

## Pathways
* Axon guidance (map04360)
* Fc gamma R-mediated phagocytosis (map04666)
* Regulation of actin cytoskeleton (map04810)
* Yersinia infection (map05135)
* Human immunodeficiency virus 1 infection (map05170)

## Diseases
* Williams-Beuren syndrome (H01439)

## Functional classification
* KEGG Orthology (KO) > Brite Hierarchies > Protein families: metabolism > Protein kinases
* Enzymes > 2. Transferases > 2.7  Transferring phosphorus-containing groups > 2.7.11  Protein-serine/threonine kinases > 2.7.11.1  non-specific serine/threonine protein kinase
* Protein kinases > Serine/threonine kinases: TKL group > LISK family [OT]

## Genes in model organisms
* Homo sapiens (human): LIMK1
* Mus musculus (house mouse): Limk1
* Drosophila melanogaster (fruit fly): LIMK1
* Rattus norvegicus (rat): Limk1
* Danio rerio (zebrafish): limk1b, limk1a

## References
* Maekawa M et al. Signaling from Rho to the actin cytoskeleton through protein kinases ROCK and LIM-kinase. Science 285:895-8 (1999) doi:10.1126/science.285.5429.895
* Mizuno K et al. Identification of a human cDNA encoding a novel protein kinase with two repeats of the LIM/double zinc finger motif. Oncogene 9:1605-12 (1994) PMID:8183554
